EC 2.4.1.50, procollagen galactosyltransferase (SABIO-RK enzyme)
Other names: collagen hydroxylysyl galactosyltransferase; UDP-galactose:procollagen-5-hydroxy-L-lysine D-galactosyltransferase; hydroxylysine galactosyltransferase; collagen galactosyltransferase; UDP galactose-collagen galactosyltransferase; uridine diphosphogalactose-collagen galactosyltransferase; UDPgalactose:5-hydroxylysine-collagen galactosyltransferase
Class: Transferases > Glycosyltransferases > Hexosyltransferases

Reactions measured:
- UDPgalactose + Procollagen 5-hydroxy-L-lysine <-> UDP + Procollagen 5-(D-galactosyloxy)-L-lysine